Caption: (A) Structures of cholesterol and cholesterol ester. In cholesterol ester, the R group is a fatty acid as shown in (D). (B) Hydrolysis of triglyceride to glycerol and fatty acids by a lipase. There are several different lipases (e.g. lipoprotein lipase of endothelial cells and hormone-sensitive lipase in adipocytes). (C) Key steps in the multistep synthetic pathway of cholesterol. HMG CoA, 3-hydroxy-3-methylglutaryl-CoA. HMG CoA reductase is the rate-limiting step. (D) Fatty acids are carbon chains (most commonly 12–22 carbons) with a methyl group at one end and a carboxyl group at the other. Saturated fatty acids are ‘filled’ (saturated) with hydrogen and have no double bonds. Monounsaturated fatty acids (MUFAs) have one carbon–carbon double bond which can occur in different positions. These MUFAs may have a double bond with hydrogens in the cis configuration (i.e. hydrogens at either side of the double bond are orientated in the same direction) or the trans configuration (i.e. hydrogens are orientated in different orientations). The cis configuration introduces a kink in the molecular shape of the carbon chain altering physical properties. Polyunsaturated fatty acids (PUFAs) have more than one double bond. The letter n or Greek symbol ω, is used to indicate the position of the bond closest to the methyl end. For example, n−6 PUFAs are characterised by the presence of at least two double bonds with the first between the sixth and seventh carbon from the methyl end.
Paper: The biochemical basis of disease. Alastair J. Barr. Essays Biochem. 2018 Dec 3;62(5):619-642. PMC6279435, F2
Pathway figure: The biochemical basis of disease
